A mathematical model (Homo sapiens)

592. v606 (HRG:ErbB4):ErbB2)  -> R_degraded  k62b kd60b: ((HRG:ErbB4):ErbB2) <=> R_degraded
   rate = k62b * c422 - kd60b * c86
593. v607 (ErbB3:ErbB2)  -> R_degraded  k62b kd60b: (ErbB3:ErbB2) <=> R_degraded
   rate = k62b * c339 - kd60b * c86
594. v608 (ErbB4:ErbB2)  -> R_degraded  k62b kd60b: (ErbB4:ErbB2) <=> R_degraded
   rate = k62b * c340 - kd60b * c86
595. v609 ERK#P#P +  2(EGF:ErbB1)#P:GAP:Grb2:Sos  -> 2(EGF:ErbB1)#P:GAP:Grb2:Sos:(ERK#P#P)  k64 kd64: ERK_PP + 2(EGF:ErbB1)_P:GAP:Grb2:Sos [plasma membrane] <=> 2(EGF:ErbB1)_P:GAP:Grb2:Sos:(ERK_PP) [plasma membrane]
   rate = k64 * c59 * c25 - kd64 * c95
596. v610 (ERK#P#P)_i +  2(EGF:ErbB1)#P:GAP:Grb2:Sos  -> 2(EGF:ErbB1)#P:GAP:Grb2:Sos:(ERK#P#P)  k64 kd64: (ERK_PP)_i + 2(EGF:ErbB1)_P:GAP:Grb2:Sos [endosomal membrane] <=> 2(EGF:ErbB1)_P:GAP:Grb2:Sos:(ERK_PP) [endosomal membrane]
   rate = k64 * c83 * c19 - kd64 * c96
597. v611 ERK#P#P +  2(EGF:ErbB1)#P:GAP:(Shc#P):Grb2:Sos  -> 2(EGF:ErbB1)#P:GAP:(Shc#P):Grb2:Sos:ERK#P#P  k64 kd64: ERK_PP + 2(EGF:ErbB1)_P:GAP:(Shc_P):Grb2:Sos [plasma membrane] <=> 2(EGF:ErbB1)_P:GAP:(Shc_P):Grb2:Sos:ERK_PP
   rate = k64 * c59 * c35 - kd64 * c97
598. v612 (ERK#P#P)_i +  2(EGF:ErbB1)#P:GAP:(Shc#P):Grb2:Sos  -> 2(EGF:ErbB1)#P:GAP:(Shc#P):Grb2:Sos:(ERK#P#P)  k64 kd64: (ERK_PP)_i + 2(EGF:ErbB1)_P:GAP:(Shc_P):Grb2:Sos [endosomal membrane] <=> 2(EGF:ErbB1)_P:GAP:(Shc_P):Grb2:Sos:(ERK_PP)
   rate = k64 * c83 * c66 - kd64 * c98
599. v613 ERK#P#P +  Sos  -> (ERK#P#P):Sos  k64 kd64: ERK_PP + Sos <=> (ERK_PP):Sos
   rate = k64 * c59 * c24 - kd64 * c101
600. v614 (ERK#P#P)_i +  Sos  -> ((ERK#P#P):Sos)_i  k64 kd64: (ERK_PP)_i + Sos <=> ((ERK_PP):Sos)_i
   rate = k64 * c83 * c24 - kd64 * c102
601. v615 ERK#P#P +  2(EGF:ErbB1)#P:GAP:Grb2:Sos#P  -> 2(EGF:ErbB1)#P:GAP:Grb2:Sos:(ERK#P#P)  k65 kd65: ERK_PP + 2(EGF:ErbB1)_P:GAP:Grb2:Sos_P <=> 2(EGF:ErbB1)_P:GAP:Grb2:Sos:(ERK_PP) [plasma membrane]
   rate = k65 * c59 * c99 - kd65 * c95
602. v616 ERK#P#P +  2(EGF:ErbB1)#P:GAP:(Shc#P):Grb2:(Sos#P)  -> 2(EGF:ErbB1)#P:GAP:(Shc#P):Grb2:Sos:ERK#P#P  k65 kd65: ERK_PP + 2(EGF:ErbB1)_P:GAP:(Shc_P):Grb2:(Sos_P) [plasma membrane] <=> 2(EGF:ErbB1)_P:GAP:(Shc_P):Grb2:Sos:ERK_PP
   rate = k65 * c59 * c419 - kd65 * c97
603. v617 ERK#P#P +  Sos#P  -> (ERK#P#P):Sos  k65 kd65: ERK_PP + Sos_P <=> (ERK_PP):Sos
   rate = k65 * c59 * c103 - kd65 * c101
604. v618 (ERK#P#P)_i +  2(EGF:ErbB1)#P:GAP:Grb2:(Sos#P)  -> 2(EGF:ErbB1)#P:GAP:Grb2:Sos:(ERK#P#P)  k65 kd65: (ERK_PP)_i + 2(EGF:ErbB1)_P:GAP:Grb2:(Sos_P) <=> 2(EGF:ErbB1)_P:GAP:Grb2:Sos:(ERK_PP) [endosomal membrane]
   rate = k65 * c83 * c100 - kd65 * c96
605. v619 (ERK#P#P)_i +  2(EGF:ErbB1)#P:GAP:(Shc#P):Grb2:(Sos#P)  -> 2(EGF:ErbB1)#P:GAP:(Shc#P):Grb2:Sos:(ERK#P#P)  k65 kd65: (ERK_PP)_i + 2(EGF:ErbB1)_P:GAP:(Shc_P):Grb2:(Sos_P) [endosomal membrane] <=> 2(EGF:ErbB1)_P:GAP:(Shc_P):Grb2:Sos:(ERK_PP)
   rate = k65 * c83 * c420 - kd65 * c98
606. v620 (ERK#P#P)_i +  Sos#P  -> ((ERK#P#P):Sos)_i  k65 kd65: (ERK_PP)_i + Sos_P <=> ((ERK_PP):Sos)_i
   rate = k65 * c83 * c103 - kd65 * c102
607. v621 PI3K +  2(EGF:ErbB1)#P:GAP:Grb2:(Gab1#P##)  -> 2(EGF:ErbB1)#P:GAP:Grb2:Gab1#P:PI3K  k66 kd66: PI3K [cytoplasm] (c287) + 2(EGF:ErbB1)_P:GAP:Grb2:(Gab1_P#) <=> 2(EGF:ErbB1)_P:GAP:Grb2:Gab1_P:PI3K
   rate = k66 * c287 * c486 - kd66 * c104
608. v622 PI3K +  (ErbB1:ErbB4)#P:GAP:Grb2:Gab1#P  -> (ErbB1:ErbB4)#P:GAP:Grb2:Gab1#P:PI3K  k66 kd66: PI3K [cytoplasm] (c287) + (ErbB1:ErbB4)_P:GAP:Grb2:Gab1_P [plasma membrane] (c447) <=> (ErbB1:ErbB4)_P:GAP:Grb2:Gab1_P:PI3K
   rate = k66 * c287 * c447 - kd66 * c263
609. v623 PI3K +  (ErbB1:ErbB2)#P:GAP:Grb2:Gab1#P  -> (ErbB1:ErbB2)#P:GAP:Grb2:Gab1#P:PI3K  k66 kd66: PI3K [cytoplasm] (c287) + (ErbB1:ErbB2)_P:GAP:Grb2:Gab1_P <=> (ErbB1:ErbB2)_P:GAP:Grb2:Gab1_P:PI3K
   rate = k66 * c287 * c445 - kd66 * c261
610. v624 PI3K +  (ErbB1:ErbB3)#P:GAP:Grb2:Gab1#P  -> (ErbB1:ErbB3)#P:GAP:Grb2:Gab1#P:PI3K  k67 kd67: PI3K [cytoplasm] (c287) + (ErbB1:ErbB3)_P:GAP:Grb2:Gab1_P [plasma membrane] (c446) <=> (ErbB1:ErbB3)_P:GAP:Grb2:Gab1_P:PI3K
   rate = k67 * c287 * c446 - kd67 * c262
611. v625 PI3K +  2(ErbB2)#P:GAP:Grb2:Gab1#P  -> 2(ErbB2)#P:GAP:Grb2:Gab1#P:PI3K  k67 kd67: PI3K [cytoplasm] (c287) + 2(ErbB2)_P:GAP:Grb2:Gab1_P <=> 2(ErbB2)_P:GAP:Grb2:Gab1_P:PI3K
   rate = k67 * c287 * c454 - kd67 * c324
612. v626 PI3K +  (ErbB3:ErbB2)#P:GAP:Grb2:Gab1#P  -> (ErbB3:ErbB2)#P:GAP:Grb2:Gab1#P:PI3K  k67 kd67: PI3K [cytoplasm] (c287) + (ErbB3:ErbB2)_P:GAP:Grb2:Gab1_P <=> (ErbB3:ErbB2)_P:GAP:Grb2:Gab1_P:PI3K
   rate = k67 * c287 * c457 - kd67 * c405
613. v627 PI3K +  (ErbB4:ErbB2)#P:GAP:Grb2:Gab1#P  -> (ErbB4:ErbB2)#P:GAP:Grb2:Gab1#P:PI3K  k66 kd66: PI3K [cytoplasm] (c287) + (ErbB4:ErbB2)_P:GAP:Grb2:Gab1_P <=> (ErbB4:ErbB2)_P:GAP:Grb2:Gab1_P:PI3K
   rate = k66 * c287 * c460 - kd66 * c408
614. v628 PIP3 +  (ErbB3:ErbB2)#P:GAP:Grb2:Gab1#P:PI3K  -> (ErbB3:ErbB2)#P:GAP:Grb2:Gab1#P:PI3K:PIP2  k68 kd68b: PIP3 + (ErbB3:ErbB2)_P:GAP:Grb2:Gab1_P:PI3K <=> (ErbB3:ErbB2)_P:GAP:Grb2:Gab1_P:PI3K:PIP2
   rate = k68 * c106 * c405 - kd68b * c453
615. v629 PIP3 +  2(ErbB2)#P:GAP:Grb2:Gab1#P:PI3K  -> 2(ErbB2)#P:GAP:Grb2:Gab1#P:PI3K:PIP2  k68 kd68: PIP3 + 2(ErbB2)_P:GAP:Grb2:Gab1_P:PI3K <=> 2(ErbB2)_P:GAP:Grb2:Gab1_P:PI3K:PIP2
   rate = k68 * c106 * c324 - kd68 * c452
616. v630 2(EGF:ErbB1)#P:GAP:Grb2:Gab1#P:PI3K +  PIP3  -> 2(EGF:ErbB1)#P:GAP:Grb2:Gab1#P:PI3K:PIP2  k68 kd68: 2(EGF:ErbB1)_P:GAP:Grb2:Gab1_P:PI3K + PIP3 <=> 2(EGF:ErbB1)_P:GAP:Grb2:Gab1_P:PI3K:PIP2
   rate = k68 * c104 * c106 - kd68 * c448
617. v631 PIP3 +  (ErbB1:ErbB2)#P:GAP:Grb2:Gab1#P:PI3K  -> (ErbB1:ErbB2)#P:GAP:Grb2:Gab1#P:PI3K:PIP2  k68 kd68: PIP3 + (ErbB1:ErbB2)_P:GAP:Grb2:Gab1_P:PI3K <=> (ErbB1:ErbB2)_P:GAP:Grb2:Gab1_P:PI3K:PIP2
   rate = k68 * c106 * c261 - kd68 * c449
618. v632 PIP3 +  (ErbB1:ErbB3)#P:GAP:Grb2:Gab1#P:PI3K  -> (ErbB1:ErbB3)#P:GAP:Grb2:Gab1#P:PI3K:PIP2  k68 kd68: PIP3 + (ErbB1:ErbB3)_P:GAP:Grb2:Gab1_P:PI3K <=> (ErbB1:ErbB3)_P:GAP:Grb2:Gab1_P:PI3K:PIP2
   rate = k68 * c106 * c262 - kd68 * c450
619. v633 PIP3 +  (ErbB1:ErbB4)#P:GAP:Grb2:Gab1#P:PI3K  -> (ErbB1:ErbB4)#P:GAP:Grb2:Gab1#P:PI3K:PIP2  k68 kd68: PIP3 + (ErbB1:ErbB4)_P:GAP:Grb2:Gab1_P:PI3K <=> (ErbB1:ErbB4)_P:GAP:Grb2:Gab1_P:PI3K:PIP2
   rate = k68 * c106 * c263 - kd68 * c451
620. v634 PIP3 +  (ErbB3:ErbB2)#P:GAP:Grb2:Gab1#P:PI3K:PIP2  -> (ErbB3:ErbB2)#P:GAP:Grb2:Gab1#P:PI3K:(PIP2)2  k68 kd68b: PIP3 + (ErbB3:ErbB2)_P:GAP:Grb2:Gab1_P:PI3K:PIP2 <=> (ErbB3:ErbB2)_P:GAP:Grb2:Gab1_P:PI3K:(PIP2)2
   rate = k68 * c106 * c453 - kd68b * c467
621. v635 PIP3 +  (ErbB3:ErbB2)#P:GAP:Grb2:Gab1#P:PI3K:(PIP2)2  -> (ErbB3:ErbB2)#P:GAP:Grb2:Gab1#P:PI3K:(PIP2)3  k68 kd68b: PIP3 + (ErbB3:ErbB2)_P:GAP:Grb2:Gab1_P:PI3K:(PIP2)2 <=> (ErbB3:ErbB2)_P:GAP:Grb2:Gab1_P:PI3K:(PIP2)3
   rate = k68 * c106 * c467 - kd68b * c468
622. v636 PIP3 +  (ErbB3:ErbB2)#P:GAP:Grb2:Gab1#P:PI3K:(PIP2)3  -> (ErbB3:ErbB2)#P:GAP:Grb2:Gab1#P:PI3K:(PIP2)4  k68 kd68b: PIP3 + (ErbB3:ErbB2)_P:GAP:Grb2:Gab1_P:PI3K:(PIP2)3 <=> (ErbB3:ErbB2)_P:GAP:Grb2:Gab1_P:PI3K:(PIP2)4
   rate = k68 * c106 * c468 - kd68b * c469
623. v637 PIP3 +  (ErbB3:ErbB2)#P:GAP:Grb2:Gab1#P:PI3K:(PIP2)4  -> (ErbB3:ErbB2)#P:GAP:Grb2:Gab1#P:PI3K:(PIP2)5  k68 kd68b: PIP3 + (ErbB3:ErbB2)_P:GAP:Grb2:Gab1_P:PI3K:(PIP2)4 <=> (ErbB3:ErbB2)_P:GAP:Grb2:Gab1_P:PI3K:(PIP2)5
   rate = k68 * c106 * c469 - kd68b * c470
624. v638 PIP3 +  (ErbB3:ErbB2)#P:GAP:Grb2:Gab1#P:PI3K:(PIP2)5  -> (ErbB3:ErbB2)#P:GAP:Grb2:Gab1#P:PI3K:(PIP2)6  k68 kd68b: PIP3 + (ErbB3:ErbB2)_P:GAP:Grb2:Gab1_P:PI3K:(PIP2)5 <=> (ErbB3:ErbB2)_P:GAP:Grb2:Gab1_P:PI3K:(PIP2)6
   rate = k68 * c106 * c470 - kd68b * c471
625. v639 PIP3 +  AKT  -> PIP3:AKT  k69 kd69: PIP3 + AKT <=> PIP3:AKT
   rate = k69 * c106 * c107 - kd69 * c108
626. v640 PIP3 +  AKT#P  -> PIP3:AKT#P  k69 kd69: PIP3 + AKT_P <=> PIP3:AKT_P
   rate = k69 * c106 * c112 - kd69 * c495
627. v641 PDK1 +  PIP3:AKT#P  -> PIP3:AKT#P:PDK1  k70 kd70: PDK1 + PIP3:AKT_P <=> PIP3:AKT_P:PDK1
   rate = k70 * c109 * c495 - kd70 * c496
628. v642 PDK1 +  PIP3:AKT  -> PIP3:AKT:PDK1  k70 kd70: PDK1 + PIP3:AKT <=> PIP3:AKT:PDK1
   rate = k70 * c109 * c108 - kd70 * c110
629. v643 PIP3:PDK1 +  AKT#P  -> PIP3:AKT:PDK1  k71 kd71: PIP3:PDK1 + AKT_P <=> PIP3:AKT:PDK1
   rate = k71 * c111 * c112 - kd71 * c110
630. v644 AKT#P#P +  PIP3:PDK1  -> PIP3:AKT#P:PDK1  k72 kd72: AKT:P:P + PIP3:PDK1 <=> PIP3:AKT_P:PDK1
   rate = k72 * c497 * c111 - kd72 * c496
631. v645 AKT#P#P +  Pase4  -> AKT#P#P:Pase4  k74 kd74: AKT:P:P + Pase4 <=> AKT:P:P:Pase4
   rate = k74 * c497 * c113 - kd74 * c498
632. v646 AKT#P +  Pase4  -> AKT#P:Pase4  k73 kd73: AKT_P + Pase4 <=> AKT_P:Pase4
   rate = k73 * c112 * c113 - kd73 * c114
633. v647 AKT +  Pase4  -> AKT#P:Pase4  k75 kd75: AKT + Pase4 <=> AKT_P:Pase4
   rate = k75 * c107 * c113 - kd75 * c114
634. v648 AKT#P +  Pase4  -> AKT#P#P:Pase4  k75 kd75: AKT_P + Pase4 <=> AKT:P:P:Pase4
   rate = k75 * c112 * c113 - kd75 * c498
635. v649 PDK1 +  PIP3  -> PIP3:PDK1  k76 kd76: PDK1 + PIP3 <=> PIP3:PDK1
   rate = k76 * c109 * c106 - kd76 * c111
636. v650 RTK_Pase +  (ErbB1:ErbB3)#P  -> (ErbB1:ErbB3)#P:RTK_Pase  k94b kd94: RTK_Pase + (ErbB1:ErbB3)_P [endosomal membrane] <=> (ErbB1:ErbB3)_P:RTK_Pase
   rate = k94b * c280 * c163 - kd94 * c281
637. v651 RTK_Pase +  (ErbB1:ErbB4)#P  -> (ErbB1:ErbB4)#P:RTK_Pase  k94b kd94: RTK_Pase + (ErbB1:ErbB4)_P [endosomal membrane] <=> (ErbB1:ErbB4)_P:RTK_Pase
   rate = k94b * c280 * c164 - kd94 * c282
638. v652 RTK_Pase +  2(EGF:ErbB1)#P  -> 2(EGF:ErbB1)#P:RTK_Pase  k94 kd94: RTK_Pase + 2(EGF:ErbB1)_P [endosomal membrane] <=> 2(EGF:ErbB1)_P:RTK_Pase
   rate = k94 * c280 * c8 - kd94 * c415
639. v653 RTK_Pase +  2(ErbB2)#P  -> 2(ErbB2)#P:RTK_Pase  k94 kd94: RTK_Pase + 2(ErbB2)_P [endosomal membrane] <=> 2(ErbB2)_P:RTK_Pase
   rate = k94 * c280 * c290 - kd94 * c283
640. v654 RTK_Pase +  (ErbB3:ErbB2)#P  -> (ErbB2:ErbB3)#P:RTK_Pase  k94 kd94: RTK_Pase + (ErbB3:ErbB2)_P [endosomal membrane] <=> (ErbB2:ErbB3)_P:RTK_Pase
   rate = k94 * c280 * c337 - kd94 * c417
641. v655 RTK_Pase +  (ErbB4:ErbB2)#P  -> (ErbB2:ErbB4)#P:RTK_Pase  k94 kd94: RTK_Pase + (ErbB4:ErbB2)_P [endosomal membrane] <=> (ErbB2:ErbB4)_P:RTK_Pase
   rate = k94 * c280 * c338 - kd94 * c418
642. v656 RTK_Pase +  (ErbB1:ErbB2)#P  -> (ErbB1:ErbB2)#P:RTK_Pase  k94 kd94: RTK_Pase + (ErbB1:ErbB2)_P [endosomal membrane] <=> (ErbB1:ErbB2)_P:RTK_Pase
   rate = k94 * c280 * c162 - kd94 * c416
643. v657 RTK_Pase +  (EGF:ErbB1:ErbB2)  -> (ErbB1:ErbB2)#P:RTK_Pase  k95 kd95: RTK_Pase + (EGF:ErbB1:ErbB2) <=> (ErbB1:ErbB2)_P:RTK_Pase
   rate = k95 * c280 * c159 - kd95 * c416
644. v658 RTK_Pase +  (EGF:ErbB1:ErbB3)  -> (ErbB1:ErbB3)#P:RTK_Pase  k95 kd95: RTK_Pase + (EGF:ErbB1:ErbB3) <=> (ErbB1:ErbB3)_P:RTK_Pase
   rate = k95 * c280 * c160 - kd95 * c281
645. v659 RTK_Pase +  (EGF:ErbB1:ErbB4)  -> (ErbB1:ErbB4)#P:RTK_Pase  k95 kd95: RTK_Pase + (EGF:ErbB1:ErbB4) <=> (ErbB1:ErbB4)_P:RTK_Pase
   rate = k95 * c280 * c161 - kd95 * c282
646. v660 RTK_Pase +  2(EGF:ErbB1:ATP)  -> 2(EGF:ErbB1)#P:RTK_Pase  k95 kd95: RTK_Pase + 2(EGF:ErbB1:ATP) [endosomal membrane] <=> 2(EGF:ErbB1)_P:RTK_Pase
   rate = k95 * c280 * c11 - kd95 * c415
647. v661 RTK_Pase +  2(ErbB2)  -> 2(ErbB2)#P:RTK_Pase  k95 kd95: RTK_Pase + 2(ErbB2) <=> 2(ErbB2)_P:RTK_Pase
   rate = k95 * c280 * c425 - kd95 * c283
648. v662 RTK_Pase +  (ErbB3:ErbB2)  -> (ErbB2:ErbB3)#P:RTK_Pase  k95 kd95: RTK_Pase + (ErbB3:ErbB2) <=> (ErbB2:ErbB3)_P:RTK_Pase
   rate = k95 * c280 * c339 - kd95 * c417
649. v663 RTK_Pase +  (ErbB4:ErbB2)  -> (ErbB2:ErbB4)#P:RTK_Pase  k95 kd95: RTK_Pase + (ErbB4:ErbB2) <=> (ErbB2:ErbB4)_P:RTK_Pase
   rate = k95 * c280 * c340 - kd95 * c418
650. v664 ErbB2#P +  ErbB2#P  -> 2(ErbB2)#P  k96 kd96: ErbB2_P + ErbB2_P <=> 2(ErbB2)_P [plasma membrane]
   rate = k96 * c87 * c87 - kd96 * c289
651. v665 ErbB1  +  Inh  -> ErbB1:Inh  k97 kd97: ErbB1 + Inh <=> ErbB1:Inh
   rate = k97 * c531 * c285 - kd97 * c286
652. v666 ErbB2 +  Inh  -> ErbB2:Inh  k98 kd98: ErbB2 [plasma membrane] + Inh <=> ErbB2:Inh [plasma membrane]
   rate = k98 * c141 * c285 - kd98 * c502
653. v667 ErbB4 +  Inh  -> ErbB4:Inh  k99 kd99: ErbB4 [plasma membrane] + Inh <=> ErbB4:Inh [plasma membrane]
   rate = k99 * c143 * c285 - kd99 * c503
654. v668 ErbB3 +  Inh  -> ErbB3:Inh  k100 kd100: ErbB3 [plasma membrane] + Inh <=> ErbB3:Inh
   rate = k100 * c140 * c285 - kd100 * c506
655. v669 Sos#P +  2(EGF:ErbB1)#P:GAP:Grb2  -> 2(EGF:ErbB1)#P:GAP:Grb2:Sos#P  k101 kd101: Sos_P + 2(EGF:ErbB1)_P:GAP:Grb2 [plasma membrane] <=> 2(EGF:ErbB1)_P:GAP:Grb2:Sos_P
   rate = k101 * c103 * c23 - kd101 * c99
656. v670 Sos#P +  2(EGF:ErbB1)#P:GAP:Grb2  -> 2(EGF:ErbB1)#P:GAP:Grb2:(Sos#P)  k101 kd101: Sos_P + 2(EGF:ErbB1)_P:GAP:Grb2 [endosomal membrane] <=> 2(EGF:ErbB1)_P:GAP:Grb2:(Sos_P)
   rate = k101 * c103 * c18 - kd101 * c100
657. v671 Sos#P +  2(EGF:ErbB1)#P:GAP:(Shc#P):Grb2  -> 2(EGF:ErbB1)#P:GAP:(Shc#P):Grb2:(Sos#P)  k101 kd101: Sos_P + 2(EGF:ErbB1)_P:GAP:(Shc_P):Grb2 [plasma membrane] <=> 2(EGF:ErbB1)_P:GAP:(Shc_P):Grb2:(Sos_P) [plasma membrane]
   rate = k101 * c103 * c34 - kd101 * c419
658. v672 Sos#P +  2(EGF:ErbB1)#P:GAP:(Shc#P):Grb2  -> 2(EGF:ErbB1)#P:GAP:(Shc#P):Grb2:(Sos#P)  k101 kd101: Sos_P + 2(EGF:ErbB1)_P:GAP:(Shc_P):Grb2 [endosomal membrane] <=> 2(EGF:ErbB1)_P:GAP:(Shc_P):Grb2:(Sos_P) [endosomal membrane]
   rate = k101 * c103 * c65 - kd101 * c420
659. v673 EGF:ErbB1#P +  EGF:ErbB1#P  -> 2(EGF:ErbB1)#P  k102 kd102: EGF:ErbB1_P + EGF:ErbB1_P <=> 2(EGF:ErbB1)_P [plasma membrane]
   rate = k102 * c330 * c330 - kd102 * c5
660. v674 ErbB2#P +  EGF:ErbB1#P  -> (ErbB1:ErbB2)#P  k102 kd102: ErbB2_P + EGF:ErbB1_P <=> (ErbB1:ErbB2)_P [plasma membrane]
   rate = k102 * c87 * c330 - kd102 * c148
661. v675 EGF:ErbB1#P +  ErbB3#P  -> (ErbB1:ErbB3)#P  k102 kd102: EGF:ErbB1_P + ErbB3_P <=> (ErbB1:ErbB3)_P [plasma membrane]
   rate = k102 * c330 * c331 - kd102 * c149
662. v676 EGF:ErbB1#P +  ErbB4#P   -> (ErbB1:ErbB4)#P  k102 kd102: EGF:ErbB1_P + ErbB4_P <=> (ErbB1:ErbB4)_P [plasma membrane]
   rate = k102 * c330 * c332 - kd102 * c150
663. v677 ErbB2#P +  ErbB2  -> ErbB2:ErbB2#P  k103 kd103: ErbB2_P + ErbB2 [plasma membrane] <=> ErbB2:ErbB2_P
   rate = k103 * c87 * c141 - kd103 * c284
664. v678 ErbB2 +  ErbB3  -> (ErbB2:ErbB3)  k103 kd103: ErbB2 [plasma membrane] + ErbB3 [plasma membrane] <=> (ErbB2:ErbB3)
   rate = k103 * c141 * c140 - kd103 * c288
665. v679 ErbB2 +  ErbB4  -> ErbB2:ErbB4  k103 kd103: ErbB2 [plasma membrane] + ErbB4 [plasma membrane] <=> ErbB2:ErbB4
   rate = k103 * c141 * c143 - kd103 * c117
666. v680 ErbB2#P +  ErbB3#P  -> (ErbB3:ErbB2)#P  k103 kd103: ErbB2_P + ErbB3_P <=> (ErbB3:ErbB2)_P [plasma membrane]
   rate = k103 * c87 * c331 - kd103 * c335
667. v681 ErbB2#P +  ErbB4#P   -> (ErbB4:ErbB2)#P  k103 kd103: ErbB2_P + ErbB4_P <=> (ErbB4:ErbB2)_P [plasma membrane]
   rate = k103 * c87 * c332 - kd103 * c336
668. v682 ErbB2#P +  ErbB2:Inh  -> ErbB2:ErbB2:Inh  k103 kd103: ErbB2_P + ErbB2:Inh [plasma membrane] <=> ErbB2:ErbB2:Inh
   rate = k103 * c87 * c502 - kd103 * c509
669. v683 ErbB2:Inh +  ErbB3  -> ErbB3:ErbB2:Inh  k103 kd103: ErbB2:Inh [plasma membrane] + ErbB3 [plasma membrane] <=> ErbB3:ErbB2:Inh
   rate = k103 * c502 * c140 - kd103 * c510
670. v684 ErbB2:Inh +  ErbB4  -> ErbB4:ErbB2:Inh  k103 kd103: ErbB2:Inh [plasma membrane] + ErbB4 [plasma membrane] <=> ErbB4:ErbB2:Inh
   rate = k103 * c502 * c143 - kd103 * c511
671. v685 ErbB2 +  ErbB4:Inh  -> ErbB4:Inh:ErbB2  k103 kd103: ErbB2 [plasma membrane] + ErbB4:Inh [plasma membrane] <=> ErbB4:Inh:ErbB2
   rate = k103 * c141 * c503 - kd103 * c513
672. v686 Shp  +  PIP2  -> PIP3:Shp  k104 kd104: Shp + PIP2 <=> PIP3:Shp
   rate = k104 * c461 * c444 - kd104 * c462
673. v687 PTEN +  PIP2  -> PIP3:PTEN  k104 kd104: PTEN + PIP2 <=> PIP3:PTEN
   rate = k104 * c279 * c444 - kd104 * c482
674. v688 2(EGF:ErbB1)#P:GAP:Grb2 +  Gab1  -> 2(EGF:ErbB1)#P:GAP:Grb2:Gab1  k105 kd105: 2(EGF:ErbB1)_P:GAP:Grb2 [plasma membrane] + Gab1 <=> 2(EGF:ErbB1)_P:GAP:Grb2:Gab1
   rate = k105 * c23 * c426 - kd105 * c483
675. v689 (ErbB1:ErbB2)#P:GAP:Grb2 +  Gab1  -> (ErbB1:ErbB2)#P:GAP:Grb2:Gab1  k105 kd105: (ErbB1:ErbB2)_P:GAP:Grb2 [plasma membrane] + Gab1 <=> (ErbB1:ErbB2)_P:GAP:Grb2:Gab1
   rate = k105 * c225 * c426 - kd105 * c427
676. v690 (ErbB1:ErbB3)#P:GAP:Grb2 +  Gab1  -> (ErbB1:ErbB3)#P:GAP:Grb2:Gab1  k105 kd105: (ErbB1:ErbB3)_P:GAP:Grb2 [plasma membrane] + Gab1 <=> (ErbB1:ErbB3)_P:GAP:Grb2:Gab1
   rate = k105 * c226 * c426 - kd105 * c428
677. v691 (ErbB1:ErbB4)#P:GAP:Grb2 +  Gab1  -> (ErbB1:ErbB4)#P:GAP:Grb2:Gab1  k105 kd105: (ErbB1:ErbB4)_P:GAP:Grb2 [plasma membrane] + Gab1 <=> (ErbB1:ErbB4)_P:GAP:Grb2:Gab1
   rate = k105 * c227 * c426 - kd105 * c429
678. v692 2(ErbB2)#P:GAP:Grb2 +  Gab1  -> 2(ErbB2)#P:GAP:Grb2:Gab1  k105 kd105: 2(ErbB2)_P:GAP:Grb2 [plasma membrane] + Gab1 <=> 2(ErbB2)_P:GAP:Grb2:Gab1
   rate = k105 * c312 * c426 - kd105 * c436
679. v693 (ErbB3:ErbB2)#P:GAP:Grb2 +  Gab1  -> (ErbB3:ErbB2)#P:GAP:Grb2:Gab1  k105 kd105: (ErbB3:ErbB2)_P:GAP:Grb2 [plasma membrane] + Gab1 <=> (ErbB3:ErbB2)_P:GAP:Grb2:Gab1
   rate = k105 * c381 * c426 - kd105 * c439
680. v694 (ErbB4:ErbB2)#P:GAP:Grb2 +  Gab1  -> (ErbB4:ErbB2)#P:GAP:Grb2:Gab1  k105 kd105: (ErbB4:ErbB2)_P:GAP:Grb2 [plasma membrane] + Gab1 <=> (ErbB4:ErbB2)_P:GAP:Grb2:Gab1
   rate = k105 * c384 * c426 - kd105 * c442
681. v695 PIP2 +  2(EGF:ErbB1)#P:GAP:Grb2:Gab1#P:PI3K  -> 2(EGF:ErbB1)#P:GAP:Grb2:Gab1#P:PI3K:PIP2  k106b kd106b: PIP2 + 2(EGF:ErbB1)_P:GAP:Grb2:Gab1_P:PI3K <=> 2(EGF:ErbB1)_P:GAP:Grb2:Gab1_P:PI3K:PIP2
   rate = k106b * c444 * c104 - kd106b * c448
682. v696 PIP2 +  (ErbB1:ErbB2)#P:GAP:Grb2:Gab1#P:PI3K  -> (ErbB1:ErbB2)#P:GAP:Grb2:Gab1#P:PI3K:PIP2  k106b kd106b: PIP2 + (ErbB1:ErbB2)_P:GAP:Grb2:Gab1_P:PI3K <=> (ErbB1:ErbB2)_P:GAP:Grb2:Gab1_P:PI3K:PIP2
   rate = k106b * c444 * c261 - kd106b * c449
683. v697 PIP2 +  (ErbB1:ErbB3)#P:GAP:Grb2:Gab1#P:PI3K  -> (ErbB1:ErbB3)#P:GAP:Grb2:Gab1#P:PI3K:PIP2  k106b kd106b: PIP2 + (ErbB1:ErbB3)_P:GAP:Grb2:Gab1_P:PI3K <=> (ErbB1:ErbB3)_P:GAP:Grb2:Gab1_P:PI3K:PIP2
   rate = k106b * c444 * c262 - kd106b * c450
684. v698 PIP2 +  (ErbB1:ErbB4)#P:GAP:Grb2:Gab1#P:PI3K  -> (ErbB1:ErbB4)#P:GAP:Grb2:Gab1#P:PI3K:PIP2  k106b kd106b: PIP2 + (ErbB1:ErbB4)_P:GAP:Grb2:Gab1_P:PI3K <=> (ErbB1:ErbB4)_P:GAP:Grb2:Gab1_P:PI3K:PIP2
   rate = k106b * c444 * c263 - kd106b * c451
685. v699 PIP2 +  2(ErbB2)#P:GAP:Grb2:Gab1#P:PI3K  -> 2(ErbB2)#P:GAP:Grb2:Gab1#P:PI3K:PIP2  k106 kd106: PIP2 + 2(ErbB2)_P:GAP:Grb2:Gab1_P:PI3K <=> 2(ErbB2)_P:GAP:Grb2:Gab1_P:PI3K:PIP2
   rate = k106 * c444 * c324 - kd106 * c452
686. v700 PIP2 +  (ErbB3:ErbB2)#P:GAP:Grb2:Gab1#P:PI3K  -> (ErbB3:ErbB2)#P:GAP:Grb2:Gab1#P:PI3K:PIP2  k106 kd106: PIP2 + (ErbB3:ErbB2)_P:GAP:Grb2:Gab1_P:PI3K <=> (ErbB3:ErbB2)_P:GAP:Grb2:Gab1_P:PI3K:PIP2
   rate = k106 * c444 * c405 - kd106 * c453
687. v701 PIP2 +  (ErbB4:ErbB2)#P:GAP:Grb2:Gab1#P:PI3K  -> PI3K  k106 kd106: PIP2 + (ErbB4:ErbB2)_P:GAP:Grb2:Gab1_P:PI3K <=> PI3K [cytoplasm] (c455)
   rate = k106 * c444 * c408 - kd106 * c455
688. v702 PIP2 +  (ErbB3:ErbB2)#P:GAP:Grb2:Gab1#P:PI3K:PIP2  -> (ErbB3:ErbB2)#P:GAP:Grb2:Gab1#P:PI3K:(PIP2)2  k106 kd106: PIP2 + (ErbB3:ErbB2)_P:GAP:Grb2:Gab1_P:PI3K:PIP2 <=> (ErbB3:ErbB2)_P:GAP:Grb2:Gab1_P:PI3K:(PIP2)2
   rate = k106 * c444 * c453 - kd106 * c467
689. v703 PIP2 +  (ErbB3:ErbB2)#P:GAP:Grb2:Gab1#P:PI3K:(PIP2)2  -> (ErbB3:ErbB2)#P:GAP:Grb2:Gab1#P:PI3K:(PIP2)3  k106 kd106: PIP2 + (ErbB3:ErbB2)_P:GAP:Grb2:Gab1_P:PI3K:(PIP2)2 <=> (ErbB3:ErbB2)_P:GAP:Grb2:Gab1_P:PI3K:(PIP2)3
   rate = k106 * c444 * c467 - kd106 * c468
690. v704 PIP2 +  (ErbB3:ErbB2)#P:GAP:Grb2:Gab1#P:PI3K:(PIP2)3  -> (ErbB3:ErbB2)#P:GAP:Grb2:Gab1#P:PI3K:(PIP2)4  k106 kd106: PIP2 + (ErbB3:ErbB2)_P:GAP:Grb2:Gab1_P:PI3K:(PIP2)3 <=> (ErbB3:ErbB2)_P:GAP:Grb2:Gab1_P:PI3K:(PIP2)4
   rate = k106 * c444 * c468 - kd106 * c469
691. v705 PIP2 +  (ErbB3:ErbB2)#P:GAP:Grb2:Gab1#P:PI3K:(PIP2)4  -> (ErbB3:ErbB2)#P:GAP:Grb2:Gab1#P:PI3K:(PIP2)5  k106 kd106: PIP2 + (ErbB3:ErbB2)_P:GAP:Grb2:Gab1_P:PI3K:(PIP2)4 <=> (ErbB3:ErbB2)_P:GAP:Grb2:Gab1_P:PI3K:(PIP2)5
   rate = k106 * c444 * c469 - kd106 * c470
692. v706 PIP2 +  (ErbB3:ErbB2)#P:GAP:Grb2:Gab1#P:PI3K:(PIP2)5  -> (ErbB3:ErbB2)#P:GAP:Grb2:Gab1#P:PI3K:(PIP2)6  k106 kd106: PIP2 + (ErbB3:ErbB2)_P:GAP:Grb2:Gab1_P:PI3K:(PIP2)5 <=> (ErbB3:ErbB2)_P:GAP:Grb2:Gab1_P:PI3K:(PIP2)6
   rate = k106 * c444 * c470 - kd106 * c471
693. v707 Shp2 +  (ErbB1:ErbB2)#P:GAP:Grb2:Gab1#P  -> (ErbB1:ErbB2)#P:GAP:Grb2:Gab1#P:Shp2  k107 kd107: Shp2 + (ErbB1:ErbB2)_P:GAP:Grb2:Gab1_P <=> (ErbB1:ErbB2)_P:GAP:Grb2:Gab1_P:Shp2
   rate = k107 * c463 * c445 - kd107 * c464
694. v708 Shp2 +  (ErbB1:ErbB3)#P:GAP:Grb2:Gab1#P  -> (ErbB1:ErbB3)#P:GAP:Grb2:Gab1#P:Shp2  k107 kd107: Shp2 + (ErbB1:ErbB3)_P:GAP:Grb2:Gab1_P [plasma membrane] (c446) <=> (ErbB1:ErbB3)_P:GAP:Grb2:Gab1_P:Shp2
   rate = k107 * c463 * c446 - kd107 * c465
695. v709 Shp2 +  (ErbB1:ErbB4)#P:GAP:Grb2:Gab1#P  -> (ErbB1:ErbB4)#P:GAP:Grb2:Gab1#P:Shp2  k107 kd107: Shp2 + (ErbB1:ErbB4)_P:GAP:Grb2:Gab1_P [plasma membrane] (c447) <=> (ErbB1:ErbB4)_P:GAP:Grb2:Gab1_P:Shp2
   rate = k107 * c463 * c447 - kd107 * c466
696. v710 Shp2 +  2(ErbB2)#P:GAP:Grb2:Gab1#P  -> 2(ErbB2)#P:GAP:Grb2:Gab1#P:Shp2  k107 kd107: Shp2 + 2(ErbB2)_P:GAP:Grb2:Gab1_P <=> 2(ErbB2)_P:GAP:Grb2:Gab1_P:Shp2
   rate = k107 * c463 * c454 - kd107 * c473
697. v711 Shp2 +  (ErbB3:ErbB2)#P:GAP:Grb2:Gab1#P  -> (ErbB3:ErbB2)#P:GAP:Grb2:Gab1#P:Shp2  k107 kd107: Shp2 + (ErbB3:ErbB2)_P:GAP:Grb2:Gab1_P <=> (ErbB3:ErbB2)_P:GAP:Grb2:Gab1_P:Shp2
   rate = k107 * c463 * c457 - kd107 * c476
698. v712 Shp2 +  (ErbB4:ErbB2)#P:GAP:Grb2:Gab1#P  -> (ErbB4:ErbB2)#P:GAP:Grb2:Gab1#P:Shp2  k107 kd107: Shp2 + (ErbB4:ErbB2)_P:GAP:Grb2:Gab1_P <=> (ErbB4:ErbB2)_P:GAP:Grb2:Gab1_P:Shp2
   rate = k107 * c463 * c460 - kd107 * c479
699. v713 Shp2 +  2(EGF:ErbB1)#P:GAP:Grb2:(Gab1#P##)  -> 2(EGF:ErbB1)#P:GAP:Grb2:(Gab1#P):Shp2  k107 kd107: Shp2 + 2(EGF:ErbB1)_P:GAP:Grb2:(Gab1_P#) <=> 2(EGF:ErbB1)_P:GAP:Grb2:(Gab1_P):Shp2
   rate = k107 * c463 * c486 - kd107 * c489
700. v714 Shp2 +  (ErbB1:ErbB2)#P:GAP:Grb2:Gab1  -> (ErbB1:ErbB2)#P:GAP:Grb2:Gab1#P:Shp2  k108 kd108: Shp2 + (ErbB1:ErbB2)_P:GAP:Grb2:Gab1 <=> (ErbB1:ErbB2)_P:GAP:Grb2:Gab1_P:Shp2
   rate = k108 * c463 * c427 - kd108 * c464
701. v715 Shp2 +  (ErbB1:ErbB3)#P:GAP:Grb2:Gab1  -> (ErbB1:ErbB3)#P:GAP:Grb2:Gab1#P:Shp2  k108 kd108: Shp2 + (ErbB1:ErbB3)_P:GAP:Grb2:Gab1 <=> (ErbB1:ErbB3)_P:GAP:Grb2:Gab1_P:Shp2
   rate = k108 * c463 * c428 - kd108 * c465
702. v716 Shp2 +  (ErbB1:ErbB4)#P:GAP:Grb2:Gab1  -> (ErbB1:ErbB4)#P:GAP:Grb2:Gab1#P:Shp2  k108 kd108: Shp2 + (ErbB1:ErbB4)_P:GAP:Grb2:Gab1 <=> (ErbB1:ErbB4)_P:GAP:Grb2:Gab1_P:Shp2
   rate = k108 * c463 * c429 - kd108 * c466
703. v717 Shp2 +  2(ErbB2)#P:GAP:Grb2:Gab1  -> 2(ErbB2)#P:GAP:Grb2:Gab1#P:Shp2  k108 kd108: Shp2 + 2(ErbB2)_P:GAP:Grb2:Gab1 <=> 2(ErbB2)_P:GAP:Grb2:Gab1_P:Shp2
   rate = k108 * c463 * c436 - kd108 * c473
704. v718 Shp2 +  (ErbB3:ErbB2)#P:GAP:Grb2:Gab1  -> (ErbB3:ErbB2)#P:GAP:Grb2:Gab1#P:Shp2  k108 kd108: Shp2 + (ErbB3:ErbB2)_P:GAP:Grb2:Gab1 <=> (ErbB3:ErbB2)_P:GAP:Grb2:Gab1_P:Shp2
   rate = k108 * c463 * c439 - kd108 * c476
705. v719 Shp2 +  (ErbB4:ErbB2)#P:GAP:Grb2:Gab1  -> (ErbB4:ErbB2)#P:GAP:Grb2:Gab1#P:Shp2  k108 kd108: Shp2 + (ErbB4:ErbB2)_P:GAP:Grb2:Gab1 <=> (ErbB4:ErbB2)_P:GAP:Grb2:Gab1_P:Shp2
   rate = k108 * c463 * c442 - kd108 * c479
706. v720 Shp2 +  2(EGF:ErbB1)#P:GAP:Grb2:Gab1  -> 2(EGF:ErbB1)#P:GAP:Grb2:(Gab1#P):Shp2  k108 kd108: Shp2 + 2(EGF:ErbB1)_P:GAP:Grb2:Gab1 <=> 2(EGF:ErbB1)_P:GAP:Grb2:(Gab1_P):Shp2
   rate = k108 * c463 * c483 - kd108 * c489
707. v721 PIP3 +  PTEN  -> PIP3:PTEN  k109 kd109: PIP3 + PTEN <=> PIP3:PTEN
   rate = k109 * c106 * c279 - kd109 * c482
708. v722 PIP3 +  Shp   -> PIP3:Shp  k109 kd109: PIP3 + Shp <=> PIP3:Shp
   rate = k109 * c106 * c461 - kd109 * c462
709. v723 ERK#P#P +  2(EGF:ErbB1)#P:GAP:Grb2:(Gab1#P##)  -> 2(EGF:ErbB1)#P:GAP:Grb2:(Gab1#P):ERK#P#P  k110 kd110: ERK_PP + 2(EGF:ErbB1)_P:GAP:Grb2:(Gab1_P#) <=> 2(EGF:ErbB1)_P:GAP:Grb2:(Gab1_P):ERK_PP
   rate = k110 * c59 * c486 - kd110 * c431
710. v724 (ERK#P#P)_i +  2(EGF:ErbB1)#P:GAP:Grb2:(Gab1#P##)  -> 2(EGF:ErbB1)#P:GAP:Grb2:(Gab1#P):ERK#P#P_i  k110 kd110: (ERK_PP)_i + 2(EGF:ErbB1)_P:GAP:Grb2:(Gab1_P#) <=> 2(EGF:ErbB1)_P:GAP:Grb2:(Gab1_P):ERK_PP_i
   rate = k110 * c83 * c486 - kd110 * c432
711. v725 ERK#P#P +  (ErbB1:ErbB2)#P:GAP:Grb2:Gab1#P  -> (ErbB1:ErbB2)#P:GAP:Grb2:Gab1#P:ERK#P#P  k110 kd110: ERK_PP + (ErbB1:ErbB2)_P:GAP:Grb2:Gab1_P <=> (ErbB1:ErbB2)_P:GAP:Grb2:Gab1_P:ERK_PP
   rate = k110 * c59 * c445 - kd110 * c433
712. v726 (ERK#P#P)_i +  (ErbB1:ErbB2)#P:GAP:Grb2:Gab1#P  -> (ErbB1:ErbB2)#P:GAP:Grb2:Gab1#P:ERK#P#P_i  k110 kd110: (ERK_PP)_i + (ErbB1:ErbB2)_P:GAP:Grb2:Gab1_P <=> (ErbB1:ErbB2)_P:GAP:Grb2:Gab1_P:ERK_PP_i
   rate = k110 * c83 * c445 - kd110 * c434
713. v727 ERK#P#P +  (ErbB1:ErbB3)#P:GAP:Grb2:Gab1#P  -> (ErbB1:ErbB3)#P:GAP:Grb2:Gab1#P:ERK#P#P  k110 kd110: ERK_PP + (ErbB1:ErbB3)_P:GAP:Grb2:Gab1_P [plasma membrane] (c446) <=> (ErbB1:ErbB3)_P:GAP:Grb2:Gab1_P:ERK_PP
   rate = k110 * c59 * c446 - kd110 * c435
714. v728 (ERK#P#P)_i +  (ErbB1:ErbB3)#P:GAP:Grb2:Gab1#P  -> (ErbB1:ErbB3)#P:GAP:Grb2:Gab1#P:ERK#P#P_i  k110 kd110: (ERK_PP)_i + (ErbB1:ErbB3)_P:GAP:Grb2:Gab1_P [plasma membrane] (c446) <=> (ErbB1:ErbB3)_P:GAP:Grb2:Gab1_P:ERK_PP_i
   rate = k110 * c83 * c446 - kd110 * c437
715. v729 ERK#P#P +  (ErbB1:ErbB4)#P:GAP:Grb2:Gab1#P  -> (ErbB1:ErbB4)#P:GAP:Grb2:Gab1#P_ERK#P#P  k110 kd110: ERK_PP + (ErbB1:ErbB4)_P:GAP:Grb2:Gab1_P [plasma membrane] (c447) <=> (ErbB1:ErbB4)_P:GAP:Grb2:Gab1_P_ERK_PP
   rate = k110 * c59 * c447 - kd110 * c438
716. v730 (ERK#P#P)_i +  (ErbB1:ErbB4)#P:GAP:Grb2:Gab1#P  -> (ErbB1:ErbB4)#P:GAP:Grb2:Gab1#P:ERK#P#P_i  k110 kd110: (ERK_PP)_i + (ErbB1:ErbB4)_P:GAP:Grb2:Gab1_P [plasma membrane] (c447) <=> (ErbB1:ErbB4)_P:GAP:Grb2:Gab1_P:ERK_PP_i
   rate = k110 * c83 * c447 - kd110 * c440
717. v731 ERK#P#P +  2(ErbB2)#P:GAP:Grb2:Gab1#P  -> 2(ErbB2)#P:GAP:Grb2:Gab1#P:ERK#P#P  k110 kd110: ERK_PP + 2(ErbB2)_P:GAP:Grb2:Gab1_P <=> 2(ErbB2)_P:GAP:Grb2:Gab1_P:ERK_PP
   rate = k110 * c59 * c454 - kd110 * c474
718. v732 (ERK#P#P)_i +  2(ErbB2)#P:GAP:Grb2:Gab1#P  -> 2(ErbB2)#P:GAP:Grb2:Gab1#P:ERK#P#P_i  k110 kd110: (ERK_PP)_i + 2(ErbB2)_P:GAP:Grb2:Gab1_P <=> 2(ErbB2)_P:GAP:Grb2:Gab1_P:ERK_PP_i
   rate = k110 * c83 * c454 - kd110 * c475
719. v733 ERK#P#P +  (ErbB3:ErbB2)#P:GAP:Grb2:Gab1#P  -> (ErbB3:ErbB2)#P:GAP:Grb2:Gab1#P:ERK#P#P  k110 kd110: ERK_PP + (ErbB3:ErbB2)_P:GAP:Grb2:Gab1_P <=> (ErbB3:ErbB2)_P:GAP:Grb2:Gab1_P:ERK_PP
   rate = k110 * c59 * c457 - kd110 * c477
720. v734 (ERK#P#P)_i +  (ErbB3:ErbB2)#P:GAP:Grb2:Gab1#P  -> (ErbB3:ErbB2)#P:GAP:Grb2:Gab1#P:ERK#P#P_i  k110 kd110: (ERK_PP)_i + (ErbB3:ErbB2)_P:GAP:Grb2:Gab1_P <=> (ErbB3:ErbB2)_P:GAP:Grb2:Gab1_P:ERK_PP_i
   rate = k110 * c83 * c457 - kd110 * c478
721. v735 ERK#P#P +  (ErbB4:ErbB2)#P:GAP:Grb2:Gab1#P  -> (ErbB4:ErbB2)#P:GAP:Grb2:Gab1#P:ERK#P#P  k110 kd110: ERK_PP + (ErbB4:ErbB2)_P:GAP:Grb2:Gab1_P <=> (ErbB4:ErbB2)_P:GAP:Grb2:Gab1_P:ERK_PP
   rate = k110 * c59 * c460 - kd110 * c480
722. v736 (ERK#P#P)_i +  (ErbB4:ErbB2)#P:GAP:Grb2:Gab1#P  -> (ErbB4:ErbB2)#P:GAP:Grb2:Gab1#P:ERK#P#P_i  k110 kd110: (ERK_PP)_i + (ErbB4:ErbB2)_P:GAP:Grb2:Gab1_P <=> (ErbB4:ErbB2)_P:GAP:Grb2:Gab1_P:ERK_PP_i
   rate = k110 * c83 * c460 - kd110 * c481
723. v737 ERK#P#P +  ErbB3/4:ErbB2:Gab1#P##  -> (ErbB3:ErbB2)#P:GAP:Grb2:Gab1#P:ERK#P#P  k111 kd111: ERK_PP + ErbB3/4:ErbB2:Gab1_P# <=> (ErbB3:ErbB2)_P:GAP:Grb2:Gab1_P:ERK_PP
   rate = k111 * c59 * c491 - kd111 * c477
724. v738 (ERK#P#P)_i +  ErbB3/4:ErbB2:Gab1#P##  -> (ErbB3:ErbB2)#P:GAP:Grb2:Gab1#P:ERK#P#P_i  k111 kd111: (ERK_PP)_i + ErbB3/4:ErbB2:Gab1_P# <=> (ErbB3:ErbB2)_P:GAP:Grb2:Gab1_P:ERK_PP_i
   rate = k111 * c83 * c491 - kd111 * c478
725. v739 ERK#P#P +  2(ErbB2)2:Gab1#P##  -> 2(ErbB2)#P:GAP:Grb2:Gab1#P:ERK#P#P  k111 kd111: ERK_PP + 2(ErbB2)2:Gab1_P# <=> 2(ErbB2)_P:GAP:Grb2:Gab1_P:ERK_PP
   rate = k111 * c59 * c490 - kd111 * c474
726. v740 (ERK#P#P)_i +  2(ErbB2)2:Gab1#P##  -> 2(ErbB2)#P:GAP:Grb2:Gab1#P:ERK#P#P_i  k111 kd111: (ERK_PP)_i + 2(ErbB2)2:Gab1_P# <=> 2(ErbB2)_P:GAP:Grb2:Gab1_P:ERK_PP_i
   rate = k111 * c83 * c490 - kd111 * c475

This is Chen2009 - ErbB Signaling (BioModels BIOMD0000000255).

Organism: Homo sapiens
Publication: PMID 19156131
Annotated as: GO:0007265, GO:0000165, Reactome REACT_9417.3, GO:0007173

This is A431 IERMv1.0 model described in the article
Input-output behavior of ErbB signaling pathways as revealed by a mass action model trained against dynamic data.
William W Chen, Birgit Schoeberl, Paul J Jasper, Mario Niepel, Ulrik B Nielsen, Douglas A Lauffenburger and Peter K Sorger. Molecular Systems Biology 2009; 5:239. PMID: 19156131 , DOI: 10.1038/msb.2008.74
Abstract:
The ErbB signaling pathways, which regulate diverse physiological responses such as cell survival, proliferation and motility, have been subjected to extensive molecular analysis. Nonetheless, it remains poorly understood how different ligands induce different responses and how this is affected by oncogenic mutations. To quantify signal flow through ErbB-activated pathways we have constructed, trained and analyzed a mass action model of immediate-early signaling involving ErbB1-4 receptors (EGFR, HER2/Neu2, ErbB3 and ErbB4), and the MAPK and PI3K/Akt cascades. We find that parameter sensitivity is strongly dependent on the feature (e.g. ERK or Akt activation) or condition (e.g. EGF or heregulin stimulation) under examination and that this context dependence is informative with respect to mechanisms of signal propagation. Modeling predicts log-linear amplification so that significant ERK and Akt activation is observed at ligand concentrations far below the K(d) for receptor binding. However, MAPK and Akt modules isolated from the ErbB model continue to exhibit switch-like responses. Thus, key system-wide features of ErbB signaling arise from nonlinear interaction among signaling elements, the properties of which appear quite different in context and in isolation.
The sbml model is available as supplemental material to the article and at http://www.cdpcenter.org/resources/models/chen-et-al-2008/ . It was slightly changed to make it valid SBML and to incorporate the step functions, described in the readme file and needed for inhibitor preincubation. the equilibration processes end at 1800 sec, so to reproduce the dynamics shown in the publication and supplemental material, only the time points after 1800 need to be considered. The parameter set is the hand fitted one used for Sfigure 3 in the supplemental materials. All species are in molecules, apart from HRG, EGF and Inh, which are in M.
The results shown in SFigure 3 can be calculated dividing the parameters ERK_PP , AKT_PP and ERB_B1_P_tot by ERK_t , AKT_t and EGFR_t , respectively. Somehow we did not find the right scaleing factor for the phosphorylated ErbB1 receptor. Therefore the model does only qualitatively reproduces the timecourses shown in the first row of Sfigure 3. (part 8 of 9)